A compound

Properties
* Formula: C4H7N2O2SR

Reactions
* [Enzyme]-S-sulfanylcysteine + Adenylyl-[sulfur-carrier protein] + Reduced acceptor <=> AMP + this compound + [Enzyme]-cysteine + Acceptor (R07461, EC 2.8.1.11, 2.8.1.4)
* Precursor Z + 2 this compound <=> Molybdopterin + 2 Sulfur-carrier protein (R09395, EC 2.8.1.12)
* 1-Deoxy-D-xylulose 5-phosphate + Iminoglycine + this compound <=> 2-[(2R,5Z)-2-Carboxy-4-methylthiazol-5(2H)-ylidene]ethyl phosphate + Sulfur-carrier protein + 2 H2O (R10247, EC 2.8.1.10)
* O-Phospho-L-serine + this compound <=> [Sulfur-carrier protein]-Gly-NH-CH2-C(O)-S-L-cysteine + Orthophosphate (R10610, EC 2.5.1.113)

Pathways
* Thiamine metabolism (map00730)
* Metabolic pathways (map01100)
* Biosynthesis of cofactors (map01240)

Modules
* Thiamine biosynthesis, prokaryotes, AIR (+ DXP/tyrosine) => TMP/TPP (M00127)
* Thiamine biosynthesis, prokaryotes, AIR (+ DXP/glycine) => TMP/TPP (M00895)

Name of this compound: Thiocarboxy-[sulfur-carrier protein]
KEGG compound C15814
Also called: [Sulfur-carrier protein]-Gly-NH-CH2-C(O)SH

Comment
* Generic compound in reaction hierarchy

Cross-references
* PubChem: 47205139
* ChEBI: 80102
